(R)-1-Aminopropan-2-yl phosphate (cpd02547) in ModelSEED biochemistry

formula C3H9NO4P, charge -1, mass 155.0; SMILES C[C@H](C[NH3+])OP(=O)([O-])[O-]; InChIKey YBOLZUJJGUZUDC-GSVOUGTGSA-M

Synonyms: (2R)-1-ammoniopropan-2-yl phosphate; (R)-1-amino-2-propanol O-2-phosphate; D-1-Aminopropan-2-ol O-phosphate

KEGG C04122; MetaCyc R-1-AMINOPROPAN-2-YL-PHOSPHATE; ChEBI 58563; BiGG applp

Formed in:
- H+ + L-Threonine phosphate => CO2 + (R)-1-Aminopropan-2-yl phosphate (rxn04385, EC 4.1.1.81)
- ATP + 1-Aminopropan-2-ol <=> ADP + H+ + (R)-1-Aminopropan-2-yl phosphate (rxn10439)
- ATP + 1-Aminopropan-2-ol <=> ADP + H+ + (R)-1-Aminopropan-2-yl phosphate (rxn46991)
Consumed in:
- ATP + (R)-1-Aminopropan-2-yl phosphate + Adenosylcobyric acid <=> ADP + Phosphate + H+ + Adenosyl cobinamide phosphate (rxn04384, EC 6.3.1.10)